Ligand: all-trans-Retinoic acid
Organism: Homo sapiens

Receptors in cell-cell communication lists:
- RARA (Retinoic acid receptor alpha): listed by MEBOCOST, MetaLinksDB; metabolite nuclear receptor; metabolite activation; metabolite binding; score 999; PMID 20615454
- RXRA (Retinoic acid receptor RXR-alpha): listed by MEBOCOST, MetaLinksDB; metabolite nuclear receptor; metabolite activation; metabolite binding; score 986
- RXRB (Retinoic acid receptor RXR-beta): listed by MEBOCOST, MetaLinksDB; metabolite nuclear receptor; metabolite activation; metabolite binding; score 936
- RXRG (Retinoic acid receptor RXR-gamma): listed by MEBOCOST, MetaLinksDB; metabolite nuclear receptor; metabolite activation; metabolite binding; score 911
- AR (Androgen receptor): listed by MetaLinksDB; metabolite binding; score 903; metabolite inhibition
- ESR1 (Estrogen receptor): listed by MetaLinksDB; metabolite binding; score 596
- ESR2 (Estrogen receptor beta): listed by MetaLinksDB; metabolite binding; score 444
- ESRRA (Steroid hormone receptor ERR1): listed by MetaLinksDB; metabolite binding; score 394
- ESRRB (Steroid hormone receptor ERR2): listed by MetaLinksDB; metabolite binding; score 483
- ESRRG (Estrogen-related receptor gamma): listed by MetaLinksDB; metabolite binding; score 469
- GPRC5A (Retinoic acid-induced protein 3): listed by MetaLinksDB; metabolite binding; score 890
- HTR2B (5-hydroxytryptamine receptor 2B): listed by MetaLinksDB; metabolite binding; score 375
- KIT (Mast/stem cell growth factor receptor Kit): listed by MetaLinksDB; metabolite inhibition; score 746
- NR0B1 (Nuclear receptor subfamily 0 group B member 1): listed by MetaLinksDB; metabolite binding; score 519
- NR0B2 (Nuclear receptor subfamily 0 group B member 2): listed by MetaLinksDB; metabolite binding; score 510
- NR1H2 (Oxysterols receptor LXR-beta): listed by MetaLinksDB; metabolite binding; score 876
- NR1H3 (Oxysterols receptor LXR-alpha): listed by MetaLinksDB; metabolite binding; score 837
- NR1H4 (Bile acid receptor): listed by MetaLinksDB; metabolite binding; score 845; metabolite activation
- NR1I2 (Nuclear receptor subfamily 1 group I member 2): listed by MetaLinksDB; metabolite binding; score 829; metabolite activation
- NR1I3 (Nuclear receptor subfamily 1 group I member 3): listed by MetaLinksDB; metabolite binding; score 837
- NR2C1 (Nuclear receptor subfamily 2 group C member 1): listed by MetaLinksDB; metabolite binding; score 445
- NR2C2 (Nuclear receptor subfamily 2 group C member 2): listed by MetaLinksDB; metabolite activation; metabolite binding; score 394
- NR2E1 (Nuclear receptor subfamily 2 group E member 1): listed by MetaLinksDB; metabolite activation; metabolite binding; score 394
- NR2F1 (COUP transcription factor 1): listed by MetaLinksDB; metabolite binding; score 614
- NR2F2 (COUP transcription factor 2): listed by MetaLinksDB; metabolite binding; score 926; metabolite activation
- NR2F6 (Nuclear receptor subfamily 2 group F member 6): listed by MetaLinksDB; metabolite binding; score 475
- NR3C1 (Glucocorticoid receptor): listed by MetaLinksDB; metabolite binding; score 759
- NR3C2 (Mineralocorticoid receptor): listed by MetaLinksDB; metabolite binding; score 426
- NR6A1 (Nuclear receptor subfamily 6 group A member 1): listed by MetaLinksDB; metabolite binding; score 828; metabolite activation
- PGR (Progesterone receptor): listed by MetaLinksDB; metabolite binding; score 520
- PPARD (Peroxisome proliferator-activated receptor delta): listed by MetaLinksDB; metabolite activation; metabolite binding; score 469
- PPARG (Peroxisome proliferator-activated receptor gamma): listed by MetaLinksDB; metabolite binding; score 931
- RARB (Retinoic acid receptor beta): listed by MetaLinksDB; metabolite activation; metabolite binding; score 998
- RARG (Retinoic acid receptor gamma): listed by MetaLinksDB; metabolite activation; metabolite binding; score 998
- RET (Proto-oncogene tyrosine-protein kinase receptor Ret): listed by MetaLinksDB; metabolite activation; score 747
- RIGI (Antiviral innate immune response receptor RIG-I): listed by MetaLinksDB; metabolite activation; score 906
- RORA (Nuclear receptor ROR-alpha): listed by MetaLinksDB; metabolite binding; score 816; metabolite activation
- RORB (Nuclear receptor ROR-beta): listed by MetaLinksDB; metabolite binding; score 984; metabolite inhibition; metabolite activation
- RORC (Nuclear receptor ROR-gamma): listed by MetaLinksDB; metabolite binding; score 801
- THRA (Thyroid hormone receptor alpha): listed by MetaLinksDB; metabolite binding; score 614
- THRB (Thyroid hormone receptor beta): listed by MetaLinksDB; metabolite binding; score 461
- VDR (Vitamin D3 receptor): listed by MetaLinksDB; metabolite binding; score 639